Lipid droplet turnover at the lysosome inhibits growth of hepatocellular carcinoma in a BNIP3-dependent manner.
Source: Biofactoid, through Pathway Commons. Organism: Homo sapiens.
These relations were computed from reaction records, so a cited paper may support only one of the underlying steps.

Network:
- lipid is consumed under control of BNIP3.

Genes (1): BNIP3
Small molecules (1): lipid